Protein: Mpz (myelin protein zero)
Species: Rattus norvegicus
Database: PhosphoSitePlus regulatory sites
Protein type: Adaptor/scaffold; Membrane protein, integral
UniProt: P06907

Modified sites with a known effect (2):
- S228 phosphorylation: AMLDHSRsTKAASEK | domain Myelin-PO_C | process: cell adhesion, altered | PMID 17502419
- S233 phosphorylation: SRSTKAAsEKKSKGL | domain Myelin-PO_C | process: cell adhesion, altered | PMID 17502419
